ALKBH8 (alkB, alkylation repair homolog 8 (E. coli))
Signalling relations curated in SPIKE. Organism: Homo sapiens.

Upstream: ATM regulates (effect not stated) ALKBH8 by phosphorylation [Matsuoka 2007, PMID 17525332]